acyl-CoA thioester hydrolase
KEGG ortholog K07107
Symbol: ybgC
EC: 3.1.2.-

[Functional classification]
- KEGG Orthology (KO) > Not Included in Pathway or Brite > Unclassified: metabolism > Enzymes with EC numbers

[Genes in model organisms]
- Escherichia coli K-12 MG1655: ybgC
- Bacillus subtilis subsp. subtilis 168: yneP, ysmA
- Mycobacterium tuberculosis H37Rv: Rv0163, Rv2475c
- Pseudomonas aeruginosa PAO1: PA0988, PA2801, PA3130, PA5185, PA5329, cdhB
- Synechocystis sp. PCC 6803: sll0410

[Cross-references]
- COG: COG0824

[References]
- Gully D and Bouveret E. A protein network for phospholipid synthesis uncovered by a variant of the tandem affinity purification method in Escherichia coli. Proteomics 6:282-93 (2006) doi:10.1002/pmic.200500115
